Organism: Cupriavidus pinatubonensis (strain JMP 134 / LMG 1197) (Cupriavidus necator (strain JMP 134))

Member: Bifunctional protein GlmU, gene glmU (Reut_A0229), UniProt Q476S2, EC 2.7.7.23, 2.3.1.157
  alpha-D-glucosamine 1-phosphate + acetyl-CoA = N-acetyl-alpha-D-glucosamine 1-phosphate + CoA + H(+) [RHEA:13725]
  N-acetyl-alpha-D-glucosamine 1-phosphate + UTP + H(+) = UDP-N-acetyl-alpha-D-glucosamine + diphosphate [RHEA:13509]
  Cofactors: Mg(2+)
  Location: Cytoplasm
  Function: Catalyzes the last two sequential reactions in the de novo biosynthetic pathway for UDP-N-acetylglucosamine (UDP-GlcNAc). The C-terminal domain catalyzes the transfer of acetyl group from acetyl coenzyme A to glucosamine-1-phosphate (GlcN-1-P) to produce N-acetylglucosamine-1-phosphate (GlcNAc-1-P), which is converted into UDP-GlcNAc by the transfer of uridine 5-monophosphate (from uridine 5-triphosphate), a reaction catalyzed by the N-terminal domain.
  Evidence for the pathway: by sequence model
Member: Lipid-A-disaccharide synthase, gene lpxB (Reut_A1868), UniProt Q470F0, EC 2.4.1.182
  a lipid X + a UDP-2-N,3-O-bis[(3R)-3-hydroxyacyl]-alpha-D-glucosamine = a lipid A disaccharide + UDP + H(+) [RHEA:67828]
  Evidence for the pathway: by sequence model
Member: UDP-3-O-acylglucosamine N-acyltransferase, gene lpxD (Reut_A1871), UniProt Q470E7, EC 2.3.1.191
  a UDP-3-O-[(3R)-3-hydroxyacyl]-alpha-D-glucosamine + a (3R)-hydroxyacyl-[ACP] = a UDP-2-N,3-O-bis[(3R)-3-hydroxyacyl]-alpha-D-glucosamine + holo-[ACP] + H(+) [RHEA:53836]
  Evidence for the pathway: by sequence model

Pathway: LPS lipid A biosynthesis (bacterial outer membrane biogenesis) in Cupriavidus pinatubonensis (strain JMP 134 / LMG 1197) (Cupriavidus necator (strain JMP 134)).
